Staphyloxanthin biosynthesis in Staphylococcus aureus (strain USA300)

Class: Carotenoid biosynthesis

Sub-pathway: staphyloxanthin from farnesyl diphosphate
Step 1 of 5: 4,4'-diapophytoene synthase, gene crtM (SAUSA300_2499), UniProt Q2FDU5, EC 2.5.1.96
  2 (2E,6E)-farnesyl diphosphate = 15-cis-4,4'-diapophytoene + 2 diphosphate [RHEA:31547]
  Cofactors: Mg(2+)
  Evidence for the pathway: by similarity
Step 2 of 5: 4,4'-diapophytoene desaturase (4,4'-diaponeurosporene-forming), gene crtN (SAUSA300_2498), UniProt Q2FDU6, EC 1.3.8.-
  15-cis-4,4'-diapophytoene + 3 FAD + 3 H(+) = all-trans-4,4'-diaponeurosporene + 3 FADH2 [RHEA:42800]
  Function: Involved in the biosynthesis of the yellow-orange carotenoid staphyloxanthin, which plays a role in the virulence via its protective function against oxidative stress. Catalyzes three successive dehydrogenation reactions that lead to the introduction of three double bonds into 4,4'-diapophytoene (dehydrosqualene), with 4,4'-diapophytofluene and 4,4'-diapo-zeta-carotene as intermediates, and 4,4'-diaponeurosporene (the major deep-yellow pigment in staphylococci strains) as the end product.
  Evidence for the pathway: by similarity
Step 3 of 5: 4,4'-diaponeurosporene oxygenase, gene crtP (SAUSA300_2501), UniProt Q2FDU3, EC 1.14.99.-
  all-trans-4,4'-diaponeurosporene + 2 AH2 + 2 O2 = 4,4'-diaponeurosporenal + 2 A + 3 H2O [RHEA:56104]
  Cofactors: FAD
  Evidence for the pathway: by similarity
Step 4 of 5: 4,4'-diaponeurosporenoate glycosyltransferase, gene crtQ (SAUSA300_2500), UniProt Q2FDU4, EC 2.4.1.-
  Location: Cell membrane; Multi-pass membrane protein
  Function: Catalyzes the glycosylation of 4,4'-diaponeurosporenoate, i.e. the esterification of glucose at the C1'' position with the carboxyl group of 4,4'-diaponeurosporenic acid, to form glycosyl-4,4'-diaponeurosporenoate. This is a step in the biosynthesis of staphyloxanthin, an orange pigment present in most staphylococci strains (By similarity).
Step 5 of 5: Glycosyl-4,4'-diaponeurosporenoate acyltransferase, gene crtO (SAUSA300_2502), UniProt Q2FDU2, EC 2.3.1.-
  Location: Cell membrane; Single-pass membrane protein
  Function: Catalyzes the acylation of glycosyl-4,4'-diaponeurosporenoate, i.e. the esterification of glucose at the C6'' position with the carboxyl group of the C(15) fatty acid 12-methyltetradecanoic acid, to yield staphyloxanthin. This is the last step in the biosynthesis of this orange pigment, present in most staphylococci strains (By similarity).
